# tcsB

Organism: Emericella nidulans
Source: iPTMnet
Note: the organism is that of the substrates

Substrates (phosphorylation sites) (1):
- tcsB (putative sensor histidine kinase/response regulator TcsB/Sln1): H552 (UniProt); PMID 12406718
